superpathway of C1 compounds oxidation to CO2

19 reactions in ModelSEED biochemistry, ordered through shared intermediates.

1. Formate:NAD+ oxidoreductase (rxn00371): NAD + Formate <=> NADH + CO2. EC 1.17.1.9, 1.2.1.2
2. Methane,NADH:oxygen oxidoreductase (hydroxylating) (rxn00843): NADH + O2 + H+ + Methane => H2O + NAD + Methanol. EC 1.14.13.25
3. methanol dehydrogenase (cytochrome c) (rxn23811): Methanol + 2 Cytochromes-CL-Ox <=> Formaldehyde + 2 H+ + 2 Cytochromes-CL-Red. EC 1.1.2.7, 1.1.2.e
4. Formaldehyde:NAD+ oxidoreductase (rxn00429): H2O + NAD + Formaldehyde => NADH + Formate + 2 H+. EC 1.2.1.46; dG'0 -9.8 +/- 0.5 kcal/mol (eQuilibrator)
5. methane,NADPH:oxygen oxidoreductase (hydroxylating) (rxn00844): NADPH + O2 + H+ + Methane => H2O + NADP + Methanol. EC 1.14.13.25
6. methane hydroxylase (rxn20189): O2 + H+ + Methane + NADH-P-OR-NOP <=> H2O + Methanol + NAD-P-OR-NOP. EC 1.14.13.25
7. amine dehydrogenase (rxn23809): H2O + Methanamine + Oxidized-Amicyanins <=> NH3 + Formaldehyde + 2 H+ + Reduced-Amicyanins. EC 1.4.9.1
8. S-(hydroxymethyl)glutathione synthase (rxn04791): GSH + Formaldehyde <=> S-(Hydroxymethyl)glutathione. EC 4.4.1.22; dG'0 -2.4 +/- 0.7 kcal/mol (eQuilibrator)
9. S-(hydroxymethyl)glutathione dehydrogenase (rxn04792): NAD + S-(Hydroxymethyl)glutathione <=> NADH + H+ + S-Formylglutathione. EC 1.-.-.-, 1.1.1.284; dG'0 2.8 +/- 0.7 kcal/mol (eQuilibrator)
10. S-Formylglutathione hydrolase (rxn00377): H2O + S-Formylglutathione => GSH + Formate + H+. EC 3.1.2.12; dG'0 -10.2 +/- 0.6 kcal/mol (eQuilibrator)
11. unnamed reaction (rxn45002): H2O + Methanamine + 2 Oxidized-Amicyanins <=> NH3 + Formaldehyde + 2 H+ + 2 Reduced-Amicyanins. EC 1.4.9.1
12. R08058 (rxn07847): Formaldehyde + H4MPT <=> H2O + 5,10-Methylenetetrahydromethanopterin. EC 4.2.1.147, 4.3.-.-
13. R08059 (rxn07848): NADP + 5,10-Methylenetetrahydromethanopterin <=> NADPH + 5,10-Methenyltetrahydromethanopterin. EC 1.5.1.-
14. 5,10-Methenyltetrahydromethanopterin 10-hydrolase (decyclizing) (rxn02480): H2O + 5,10-Methenyltetrahydromethanopterin <=> H+ + 5-Formyl-H4MPT. EC 3.5.4.27
15. RXN-2884.c (rxn23815): H2O + 5-Formyl-H4MPT => Formate + H+ + H4MPT
16. S-(hydroxymethyl)glutathione:NADP+ oxidoreductase (rxn04938): NADP + S-(Hydroxymethyl)glutathione <=> NADPH + H+ + S-Formylglutathione. EC 1.1.1.284; dG'0 2.8 +/- 0.7 kcal/mol (eQuilibrator)
17. RXN-2883.c (rxn23813): 5,10-Methylenetetrahydromethanopterin + NAD-P-OR-NOP <=> 5,10-Methenyltetrahydromethanopterin + NADH-P-OR-NOP. EC 1.5.1.-
18. RXN-2883.c.metaexp.NAD_NADH (rxn37236): NAD + 5,10-Methylenetetrahydromethanopterin <=> NADH + 5,10-Methenyltetrahydromethanopterin. EC 1.5.1.-
19. S-(hydroxymethyl)glutathione:NAD+ oxidoreductase (rxn23825): S-(Hydroxymethyl)glutathione + NAD-P-OR-NOP <=> H+ + S-Formylglutathione + NADH-P-OR-NOP. EC 1.1.1.284

Classes: C1 Compound Utilization and Assimilation; Degradation/Utilization/Assimilation

Contains: formaldehyde oxidation II (glutathione-dependent); formaldehyde oxidation IV (thiol-independent); formaldehyde oxidation VI (H4MPT pathway); formate oxidation to CO2; methane oxidation to methanol I; methanol and methylamine oxidation to formaldehyde; methanol oxidation to formaldehyde I; methylamine degradation I